Synthetic pathway of water-soluble curcumin connected to amino acid sodium salts 3
Synthesis and bio-properties of 4-piperidone containing compounds as curcumin mimics. Adel S. Girgis, et al. RSC Adv. 2022 Oct 27;12(48):31102-31123. PMC9620780, S1
